# BTB domain ubiquitin protein ligase cofactor
KEGG ortholog K03876
Symbol: MEL26

[Pathways]
  Ubiquitin mediated proteolysis (map04120)

[Functional classification]
  KEGG Orthology (KO) > Brite Hierarchies > Protein families: genetic information processing > Ubiquitin system
  Ubiquitin system > Ubiquitin ligases (E3) > Multi subunit type E3 > Cul3 complex > Adoptor and target recognizing subunit (BTB)

[Genes in model organisms]
  Caenorhabditis elegans (nematode): mel-26

[References]
  Xu L et al. BTB proteins are substrate-specific adaptors in an SCF-like modular ubiquitin ligase containing CUL-3. Nature 425:316-21 (2003) PMID:13679922
